FruA-EIIA (cpd16168) in ModelSEED biochemistry

Formed in:
- FruA-EIIA-phosphate + FruA-EIIBC <=> FruA-EIIA + FruA-EIIBC-phosphate (rxn11095)
Consumed in:
- HPr-His15-phosphate + FruA-EIIA <=> HPr + FruA-EIIA-phosphate (rxn11094)